DCLRE1C (Homo sapiens): relations recorded in PhosphoSitePlus

DCLRE1C has its phosphorylation controlled by ATM [PMID 15456891, 15468306, 15574327, 15723659, 16600297, 16874298 and 7 more]; ATR [PMID 15468306, 15723659, 16600297, 16874298, 17242184, 19423708 and 5 more]; PRKDC [PMID 15468306, 15723659, 16600297, 16874298, 17242184, 19423708 and 5 more].
DCLRE1C has its state changed by ATM [PMID 15456891, 15468306, 15574327, 15723659, 16600297, 16874298 and 7 more]; PRKDC [PMID 11955432, 15468306, 15723659, 16093244, 16600297, 16874298 and 8 more].